Organism: Homo sapiens

Regulation collected from pathway and interaction resources:
- AR (Androgen receptor) regulates transcription of [this gene product] [HTRIdb; PMID 20610535]
- FOXP3 (Forkhead box protein P3) regulates transcription of [this gene product] [HTRIdb; PMID 20554955]
- TRIM28 (Transcription intermediary factor 1-beta) regulates transcription of [this gene product] [PAZAR; PMID 17542650]
- Binding partners, no direction known: DCN [HINT, IntAct; PMID 25331875, 25789606]

Intercellular roles and location: extracellular, intracellular, transmembrane

Target: FAM20B
Identifier: O75063
Protein name: Glycosaminoglycan xylosylkinase